RHEA:37735: a 1-acyl-sn-glycero-3-phospho-L-serine + (9Z)-octadecenoyl-CoA = 1-acyl-2-(9Z-octadecenoyl)-sn-glycero-3-phospho-L-serine + CoA

Left side:
- a 1-acyl-sn-glycero-3-phospho-L-serine [1-acyl-sn-glycero-3-phosphoserine(1−)]: CHEBI:64379; formula C7H12NO9PR, charge -1; SMILES *C(=O)OC[C@@H](O)COP(=O)([O-])OC[C@H]([NH3+])C(=O)[O-]
- (9Z)-octadecenoyl-CoA [oleoyl-CoA(4−)]: CHEBI:57387; formula C39H64N7O17P3S, charge -4; SMILES CCCCCCCC/C=C\CCCCCCCC(=O)SCCNC(=O)CCNC(=O)[C@H](O)C(C)(C)COP(=O)([O-])OP(=O)([O-])OC[C@H]1O[C@@H](n2cnc3c(N)ncnc32)[C@H](O)[C@@H]1OP(=O)([O-])[O-]
Right side:
- 1-acyl-2-(9Z-octadecenoyl)-sn-glycero-3-phospho-L-serine [1-acyl-2-oleoyl-sn-glycero-3-phosphoserine(1−)]: CHEBI:75242; formula C25H44NO10PR, charge -1; SMILES *C(=O)OC[C@H](COP(=O)([O-])OC[C@H]([NH3+])C(=O)[O-])OC(=O)CCCCCCC/C=C\CCCCCCCC
- CoA [coenzyme A(4−)]: CHEBI:57287; formula C21H32N7O16P3S, charge -4; SMILES CC(C)(COP(=O)([O-])OP(=O)([O-])OC[C@H]1O[C@@H](n2cnc3c(N)ncnc32)[C@H](O)[C@@H]1OP(=O)([O-])[O-])[C@@H](O)C(=O)NCCC(=O)NCCS
Reaction SMILES (left to right): *C(=O)OC[C@@H](O)COP(=O)([O-])OC[C@H]([NH3+])C(=O)[O-].CCCCCCCC/C=C\CCCCCCCC(=O)SCCNC(=O)CCNC(=O)[C@H](O)C(C)(C)COP(=O)([O-])OP(=O)([O-])OC[C@H]1O[C@@H](N2C=NC3=C2N=CN=C3N)[C@H](O)[C@@H]1OP(=O)([O-])[O-]>>*C(=O)OC[C@H](COP(=O)([O-])OC[C@H]([NH3+])C(=O)[O-])OC(=O)CCCCCCC/C=C\CCCCCCCC.CC(C)(COP(=O)([O-])OP(=O)([O-])OC[C@H]1O[C@@H](N2C=NC3=C2N=CN=C3N)[C@H](O)[C@@H]1OP(=O)([O-])[O-])[C@@H](O)C(=O)NCCC(=O)NCCS
Status: approved, chemically balanced.
Gene Ontology function: GO:0106263 1-acylglycerophosphoserine O-acyltransferase activity
Specific form of: a 1-acyl-sn-glycero-3-phospho-L-serine + an acyl-CoA = a 1,2-diacyl-sn-glycero-3-phospho-L-serine + CoA (RHEA:33191)
General form of 1 reaction(s):
- 1-(9Z-octadecenoyl)-sn-glycero-3-phospho-L-serine + (9Z)-octadecenoyl-CoA = 1,2-di-(9Z)-octadecenoyl-sn-glycero-3-phospho-L-serine + CoA (RHEA:37407)

Literature: PMID:19864461
